GPCRs, odorant
Mus musculus pathway, WikiPathways WP1397
Classified as: G protein mediated signaling pathway

Overview of GPCRs, derived from parsed Uniprot data.


Also drawn, without a connecting line: Cmklr1; V1ra1 (Vmn1r51); Olfr867 (Or7d11); Gpr162; Olfr480 (Or5p57); Gpr85; Olfr146 (Or8g17); Olfr1 (Or1e16); Gpr107; Gpr1 (Cmklr2); V1ra2 (Vmn1r45); Tas1r1; Gpr171; Olfr481 (Or5p4); Gpr87; Olfr147 (Or8b3); Olfr10 (Or2y1b); Gpr108; Gpr101; V1ra3 (Vmn1r48); Tas1r2; Gpr173; Olfr482 (Or5p58); Gpr88; Olfr148 (Or10n1); Olfr1002 (Or5g25); Gpr111 (Adgrf2); Gpr110 (Adgrf1); V1ra4 (Vmn1r47); Tas1r3; Gpr176; Olfr484; Gpr97 (Adgrg3); Olfr149 (Or10d1b); Olfr1009 (Or5g9); Gpr112 (Adgrg4); Gpr113 (Adgrf3); V1ra5 (Vmn1r43); Tas2r102; Gpr182 (Ackr5); Olfr486; Lgr4; Olfr15 (Or2c1); Olfr1019 (Or5ar1); Gpr114 (Adgrg5); V1ra6 (Vmn1r42); Tas2r104; Gpr19; Olfr488; Lgr5; Olfr151 (Or8a1b); Olfr1020 (Or5ap2); Gpr116 (Adgrf5); Gpr115 (Adgrf4); V1ra7 (Vmn1r52); Tas2r106; Gpr20; Olfr490; Lgr6; Olfr154 (Or5g26); Olfr1030 (Or5m5); Gpr137; Gpr12; V1ra8; Tas2r107; Gpr21; Olfr491; Mrgpra4; Olfr18 (Or7e178); Olfr1038; Gpr137b; Gpr124 (Adgra2); V1ra9 (Vmn1r54); Tas2r109; Gpr22; Olfr493; Mrgpra6; Olfr180; Olfr1044 (Or8u9); Gpr125 (Adgra3); V1rb1; Tas2r113; Gpr25; Olfr494; Mrgprb1; Olfr181; Olfr1052 (Or5j3); Gpr137c; Gpr126 (Adgrg6); V1rb2; Tas2r114; Gpr26; Olfr495; Mrgprb2; Olfr183 (Or5h17); Olfr1086 (Or5t7); Gpr155; Gpr128 (Adgrg7); V1rb3 (Vmn1r53); Tas2r116; Gpr27; Olfr497; Mrgprb3; Olfr186 (Or5h18); Olfr1094 (Or5t9); Gpr161; Gpr133 (Adgrd1); V1rb4; Tas2r117; Gpr33; Olfr498; Mrgprb4; Olfr187 (Or5h19); Olfr1095 (Or5t15); Gpr165; Gpr135; V1rb7; Gpr34; Olfr5; Mrgprb5; Olfr19 (Or7a40); Olfr11 (Or2b6); Gpr172b (Slc52a2); Gpr139; V1rb8 (Vmn1r46); Tas2r120; Gpr35; Olfr502 (Or5p76); Mrgprb8; Olfr24 (Or1m1); Olfr1102 (Or5t17); Gpr175 (Tpra1); Gpr141; Vmn2r1; Tas2r124; Gpr37; Olfr507 (Or5p79); Mrgpre; Olfr3 (Or1j1); Olfr12 (Or9s13); Gpr177 (Wls); Gpr142; Vmn2r19; Tas2r125; Gpr37l1; Olfr508 (Or5p80); Mrgprf; Olfr469; Olfr13 (Or2a7); Gpr179; Gpr146; Tas2r129; Gpr44 (Ptgdr2); Olfr510; Mrgprg; Olfr470; Olfr139 (Or3a10); Gpr180; Gpr149; Vmn2r22; Tas2r134; Gpr55; Olfr6 (Or6b9); Mrgprh; Olfr472 (Or5p52); Olfr140 (Or4c3d); Gpr31c (Gpr31b); Gpr150; Vmn2r26; Tas2r135; Gpr61; Olfr63 (Or10h28); Taar2; Olfr473; Olfr142 (Or4b13); Gpr152; Tas2r136; Gpr63; Olfr8; Taar3; Olfr474; Olfr143; Gpr4; Gpr153; Tas2r138; Gpr75; Olfr9 (Or10p22); Taar5; Olfr476; Olfr144; Gpr89 (Gphr); Gpr156; Taar7f; Tas2r139; Gpr81 (Hcar1); Olfr958 (Or10d3); Taar6; Olfr477; Olfr1444 (Or5b21); Gprc2a-rs5 (Vmn2r-ps54); Gpr157; Taar8b; Tas2r143; Gpr82; Olfr998; Taar7b; Olfr478; Olfr145 (Or8b8); Gpr158; Taar8c; Oprl1; Gpr83; Taar7d; Gpr160; Taar9; Gpr84; Taar7e; Gpr3; Opn1mw; Mrgpra1; Taar4; Opn1sw; Brs3; Mrgprx1; Gpr183; Rho

Gene products (226): Or5p4, Olfr490, Gpr176, Mrgpra1, Gpr26, Tas1r2, Oprl1, Taar7d, Cmklr1, Vmn2r22, Vmn2r-ps54, Olfr498, Gpr150, Olfr488, Olfr144, Or3a10, Brs3, Or8u9, Gpr171, Taar3, Gpr161, Or8a1b, Gphr, Gpr83, Olfr8, Mrgprb5, Olfr181, Gpr33, Or5b21, Taar8c, Or5p76, Olfr470, Tas2r113, Olfr473, Wls, Or2b6, Or2c1, Olfr469, Tas2r117, Gpr4, Gpr149, Gpr21, Rho, Vmn2r19, Or5t15, Adgrf4, Olfr494, Taar6, Vmn2r26, Gpr25, Adgrg6, Gpr75, Adgrg3, Olfr491, Or1j1, Adgrf5, Or2y1b, Tas2r107, Gpr137, Or7a40, Olfr497, Slc52a2, Gpr55, Gpr180, Taar7f, Lgr5, Taar4, Gpr37, Or5t7, Mrgprx1, Gpr165, Gpr162, Or1m1, Tas1r1, Or5h17, Or4b13, Mrgprb2, Mrgprb4, V1ra8, Adgrf3, Or5p80, Taar5, Opn1sw, Vmn1r51, Vmn1r48, Or5p52, Gpr84, Or7e178, Vmn1r42, Or5g26, Vmn1r47, Taar2, Taar7e, Gpr108, Gpr37l1, Olfr510, Gpr158, Tas2r129, Or5g9, Gpr35, Gpr88, Adgrg4, Or5ar1, Gpr31b, Tpra1, Mrgprb1, Cmklr2, Gpr153, Olfr484, Mrgprg, Gpr22, Or5h19, Adgra3, Adgra2, Gpr183, Olfr486, Olfr495, Gpr107, Vmn1r54, Or5h18, V1rb1, Or5j3, Or5p58, Gpr141, Olfr474, Olfr477, Taar9, Gpr135, Gpr173, Or7d11, Gpr137b, Olfr1038, Olfr998, Tas2r116, Vmn1r45, Gpr61, V1rb2, Adgrf1, Gpr101, Vmn1r43, Tas2r114, Vmn1r46, V1rb7, Lgr6, Olfr5, Gpr160, Tas1r3, Tas2r139, Gpr152, Or6b9, Gpr157, Or5t17, Mrgprb8, Or5ap2, Tas2r143, Mrgprh, Tas2r104, Olfr476, Or4c3d, Vmn1r53, Or5t9, Gpr82, Gpr3, Adgrf2, Tas2r136, Gpr63, Tas2r120, Mrgpra4, Tas2r135, Olfr493, Tas2r109, Gpr34, Or10d3, Or10h28, Gpr27, Or10p22, Or10d1b, Vmn1r52, Or5g25, Gpr137c, Opn1mw, Ptgdr2, Or5p57, Gpr87, Gpr19, Gpr146, Tas2r134, Or10n1, Tas2r124, Taar7b, Vmn2r1, Adgrg5, Ackr5, Gpr85, Olfr478, Gpr155, Mrgpre, Or9s13, Or8b3, Mrgprb3, Hcar1, Or8g17, Or8b8, Mrgpra6, Adgrd1, Olfr180, Taar8b, Olfr143, Mrgprf, Or5m5, Gpr142, Adgrg7, Gpr156, Gpr179, Or1e16, Tas2r106, Or5p79, Gpr139, V1rb4, Tas2r138, Tas2r102, Lgr4, Gpr12, Or2a7, Gpr20, Tas2r125

Diagram labels: Odorant, Pheromone, Taste, and Orphan GPCRs; Orphan; Taste; Pheromone; Odorant; Orphan GPCRs (Not GO Annotated); Orphan, Gi; Orphan, Gs; Vision; Orphan, Gq, G11; Vision, Gq; Orphan Gs, Gq, Gi
Notes on components:
- Olfr481 (Or5p4): Olfactory receptor 481
- Olfr490: Olfactory receptor 490
- Gpr176: Probable G-protein coupled receptor 176
- Mrgpra1: Mas-related G-protein coupled receptor member A1
- Gpr26: Probable G-protein coupled receptor 26
- Tas1r2: ’taste receptor, type 1, member 2’
- Oprl1: ’Opioid receptor-like 1, isoform CRA_i ’
- Taar7d: Trace amine-associated receptor 7d
- Cmklr1: Chemokine receptor-like 1
- Vmn2r22: Vomeronasal type-2 receptor 26
- Gprc2a-rs5 (Vmn2r-ps54): ’G protein-coupled receptor, family C, group 2, member A, related sequence 5’
- Olfr498: Olfactory receptor 498
- Gpr150: Probable G-protein coupled receptor 150
- Olfr488: Olfactory receptor 488
- Olfr144: Olfactory receptor 144
- Olfr139 (Or3a10): Olfactory receptor 139
- Brs3: Bombesin receptor subtype-3
- Olfr1044 (Or8u9): Olfactory receptor 1044
- Gpr171: Probable G-protein coupled receptor 171
- Taar3: Trace amine-associated receptor 3
- Gpr161: G protein-coupled receptor RE2
- Olfr151 (Or8a1b): Olfactory receptor 151
- Gpr89 (Gphr): G protein-coupled receptor 89
- Gpr83: Isoform 4 of Probable G-protein coupled receptor 83
- Olfr8: Olfactory receptor 8
- Mrgprb5: Mas-related G-protein coupled receptor member B5
- Olfr181: Olfactory receptor 181
- Gpr33: Probable G-protein coupled receptor 33
- Olfr1444 (Or5b21): Olfactory receptor 1444
- Taar8c: Trace amine-associated receptor 8c
- Olfr502 (Or5p76): Olfactory receptor 502
- Olfr470: Olfactory receptor 470
- Tas2r113: ’taste receptor, type 2, member 113’
- Olfr473: Olfactory receptor 473
- Gpr177 (Wls): Isoform 1 of Integral membrane protein GPR177
- Olfr11 (Or2b6): Olfactory receptor 11
- Olfr15 (Or2c1): Olfactory receptor 15
- Olfr469: Olfactory receptor 469
- Tas2r117: ’taste receptor, type 2, member 117’
- Gpr4: G protein-coupled receptor 4
- Gpr149: Probable G-protein coupled receptor 149
- Gpr21: Probable G-protein coupled receptor 21
- Rho: ’Rhodopsin, isoform CRA_a ’
- Vmn2r19: Vomeronasal type-2 receptor 26
- Olfr1095 (Or5t15): olfactory receptor 1095
- Gpr115 (Adgrf4): Probable G-protein coupled receptor 115
- Olfr494: Olfactory receptor 494
- Taar6: Trace amine-associated receptor 6
- Vmn2r26: Vomeronasal type-2 receptor 26
- Gpr25: Probable G-protein coupled receptor 25
- Gpr126 (Adgrg6): Probable G-protein coupled receptor 126
- Gpr75: Probable G-protein coupled receptor 75
- Gpr97 (Adgrg3): Probable G-protein coupled receptor 97
- Olfr491: Olfactory receptor 491
- Olfr3 (Or1j1): Olfactory receptor 3
- Gpr116 (Adgrf5): G protein-coupled receptor 116
- Olfr10 (Or2y1b): Olfactory receptor 10
- Tas2r107: ’taste receptor, type 2, member 107’
- Gpr137: Putative uncharacterized protein (Fragment)
- Olfr19 (Or7a40): Olfactory receptor 19
- Olfr497: Olfactory receptor 497
- Gpr172b (Slc52a2): Isoform 1 of Porcine endogenous retrovirus A receptor 2 homolog
- Gpr55: Probable G-protein coupled receptor 55
- Gpr180: Integral membrane protein GPR180
- Taar7f: Trace amine-associated receptor 7f
- Lgr5: leucine rich repeat containing G protein coupled receptor 5
- Taar4: Trace amine-associated receptor 4
- Gpr37: Isoform 3 of Probable G-protein coupled receptor 37
- Olfr1086 (Or5t7): Olfactory receptor 1086
- Mrgprx1: ’MAS-related GPR, member X1’
- Gpr165: G protein-coupled receptor 165
- Gpr162: Probable G-protein coupled receptor 162
- Olfr24 (Or1m1): Olfactory receptor 24
- Tas1r1: ’Taste receptor, type 1, member 1 ’
- Olfr183 (Or5h17): Olfactory receptor 183
- Olfr142 (Or4b13): Olfactory receptor 142
- Mrgprb2: Mas-related G-protein coupled receptor member B2
- Mrgprb4: Mas-related G-protein coupled receptor member B4
- V1ra8: Vomeronasal type-1 receptor A8
- Gpr113 (Adgrf3): Probable G-protein coupled receptor 113
- Olfr508 (Or5p80): Olfactory receptor 508
- Taar5: Trace amine-associated receptor 5
- Opn1sw: ’opsin 1 -cone pigments, short-wave-sensitive -color blindness, tritan’
- V1ra1 (Vmn1r51): ’vomeronasal 1 receptor, A1 ’
- V1ra3 (Vmn1r48): Vomeronasal type-1 receptor A3
- Olfr472 (Or5p52): Olfactory receptor 472
- Gpr84: Probable G-protein coupled receptor 84
- Olfr18 (Or7e178): Olfactory receptor 18
- V1ra6 (Vmn1r42): Vomeronasal type-1 receptor A6
- Olfr154 (Or5g26): Olfactory receptor 154
- V1ra4 (Vmn1r47): Vomeronasal type-1 receptor A4
- Taar2: Trace amine-associated receptor 2
- Taar7e: Trace amine-associated receptor 7e
- Gpr108: G protein-coupled receptor 108
- Gpr37l1: Endothelin B receptor-like protein 2
- Olfr510: Olfactory receptor 510
- Gpr158: Probable G-protein coupled receptor 158
- Tas2r129: ’taste receptor, type 2, member 129’
- Olfr1009 (Or5g9): Olfactory receptor 1009
- Gpr35: Putative uncharacterized protein -Fragment
- Gpr88: Probable G-protein coupled receptor 88
- Gpr112 (Adgrg4): G protein-coupled receptor 112
- Olfr1019 (Or5ar1): Olfactory receptor 1019
- Gpr31c (Gpr31b): cdna:known chromosome:NCBIM37:17:13244187:13245146:-1
- Gpr175 (Tpra1): Integral membrane protein GPR175
- Mrgprb1: Mas-related G-protein coupled receptor member B1
- Gpr1 (Cmklr2): Probable G-protein coupled receptor 1
- Gpr153: Probable G-protein coupled receptor 153
- Olfr484: Olfactory receptor 484
- Mrgprg: Mas-related G-protein coupled receptor member G
- Gpr22: Putative uncharacterized protein
- Olfr187 (Or5h19): Olfactory receptor 187
- Gpr125 (Adgra3): G protein-coupled receptor 125 isoform 1
- Gpr124 (Adgra2): Probable G-protein coupled receptor 124
- Gpr183: G-protein coupled receptor 183
- Olfr486: Olfactory receptor 486
- Olfr495: Olfactory receptor 495
- Gpr107: G protein-coupled receptor 107
- V1ra9 (Vmn1r54): Vomeronasal type-1 receptor A9
- Olfr186 (Or5h18): Olfactory receptor 186
- V1rb1: Vomeronasal type-1 receptor B1
- Olfr1052 (Or5j3): Olfactory receptor 1052
- Olfr482 (Or5p58): Olfactory receptor 482
- Gpr141: Probable G-protein coupled receptor 141
- Olfr474: Olfactory receptor 474
- Olfr477: Olfactory receptor 477
- Taar9: Trace amine-associated receptor 9
- Gpr135: Probable G-protein coupled receptor 135
- Gpr173: Probable G-protein coupled receptor 173
- Olfr867 (Or7d11): Olfactory receptor 867
- Gpr137b: cdna:known chromosome:NCBIM37:13:12709610:12742553:-1
- Olfr1038: Olfactory receptor 1038
- Olfr998: Olfactory receptor 998
- Tas2r116: ’taste receptor, type 2, member 116’
- V1ra2 (Vmn1r45): Vomeronasal type-1 receptor A2
- Gpr61: Probable G-protein coupled receptor 61
- V1rb2: Vomeronasal type-1 receptor B2
- Gpr110 (Adgrf1): G protein-coupled receptor 110
- Gpr101: Probable G-protein coupled receptor 101
- V1ra5 (Vmn1r43): Vomeronasal type-1 receptor A5
- Tas2r114: ’taste receptor, type 2, member 114’
- V1rb8 (Vmn1r46): Vomeronasal type-1 receptor B8
- V1rb7: Vomeronasal type-1 receptor B7
- Lgr6: Leucine-rich repeat-containing G-protein coupled receptor 6
- Olfr5: Olfactory receptor 5
- Gpr160: Probable G-protein coupled receptor 160
- Tas1r3: ’taste receptor, type 1, member 3’
- Tas2r139: ’taste receptor, type 2, member 139’
- Gpr152: Probable G-protein coupled receptor 152
- Olfr6 (Or6b9): Olfactory receptor 6
- Gpr157: cdna:known chromosome:NCBIM37:4:149461612:149480036:1
- Olfr1102 (Or5t17): Olfactory receptor 1102
- Mrgprb8: Mas-related G-protein coupled receptor member B8
- Olfr1020 (Or5ap2): Olfactory receptor 1020
- Tas2r143: ’taste receptor, type 2, member 143’
- Mrgprh: Mas-related G-protein coupled receptor member H
- Tas2r104: ’taste receptor, type 2, member 104’
- Olfr476: Olfactory receptor 476
- Olfr140 (Or4c3d): Olfactory receptor 140
- V1rb3 (Vmn1r53): Vomeronasal type-1 receptor B3
- Olfr1094 (Or5t9): Olfactory receptor 1094
- Gpr82: Probable G-protein coupled receptor 82
- Gpr3: Probable G-protein coupled receptor 3
- Gpr111 (Adgrf2): Putative uncharacterized protein
- Tas2r136: ’taste receptor, type 2, member 136 ’
- Gpr63: G protein-coupled receptor 63
- Tas2r120: ’taste receptor, type 2, member 120’
- Mrgpra4: Mas-related G-protein coupled receptor member A4
- Tas2r135: ’Taste receptor, type 2, member 135 ’
- Olfr493: Olfactory receptor 493
- Tas2r109: ’taste receptor, type 2, member 109’
- Gpr34: Putative uncharacterized protein
- Gpr137b: Integral membrane protein GPR137B
- Olfr958 (Or10d3): Olfactory receptor 958
- Olfr63 (Or10h28): Olfactory receptor 63
- Gpr27: Probable G-protein coupled receptor 27
- Olfr9 (Or10p22): Olfactory receptor 9
- Olfr149 (Or10d1b): Olfactory receptor 149
- V1ra7 (Vmn1r52): Vomeronasal type-1 receptor A7
- Olfr1002 (Or5g25): olfactory receptor 1002
- Gpr137c: G protein-coupled receptor 137C
- Opn1mw: ’opsin 1 -cone pigments, medium-wave-sensitive -color blindness, deutan’
- Gpr44 (Ptgdr2): Putative G-protein coupled receptor 44
- Olfr480 (Or5p57): olfactory receptor 480
- Gpr87: G protein-coupled receptor 87
- Gpr19: Isoform 2 of Probable G-protein coupled receptor 19
- Gpr146: G protein-coupled receptor 146
- Tas2r134: ’taste receptor, type 2, member 134’
- Olfr148 (Or10n1): Olfactory receptor 148
- Tas2r124: ’taste receptor, type 2, member 124’
- Taar7b: Trace amine-associated receptor 7b
- Vmn2r1: Vomeronasal type-2 receptor 1
- Gpr114 (Adgrg5): G protein-coupled receptor 114 isoform 2
- Gpr182 (Ackr5): G-protein coupled receptor 182
- Gpr85: Probable G-protein coupled receptor 85
- Olfr478: Olfactory receptor 478
- Gpr155: cdna:known chromosome:NCBIM37:2:73181514:73224455:-1
- Mrgpre: Mas-related G-protein coupled receptor member E
- Olfr12 (Or9s13): Olfactory receptor 12
- Olfr147 (Or8b3): Olfactory receptor 147
- Mrgprb3: Mas-related G-protein coupled receptor member B3
- Gpr81 (Hcar1): G protein-coupled receptor 81
- Olfr146 (Or8g17): Olfactory receptor 146
- Olfr145 (Or8b8): Olfactory receptor 145
- Mrgpra6: Mas-related G-protein coupled receptor member A6
- Gpr133 (Adgrd1): Probable G-protein coupled receptor 133
- Olfr180: Olfactory receptor Olfr180
- Taar8b: Trace amine-associated receptor 8b
- Olfr143: Olfactory receptor 143
- Mrgprf: Mas-related G-protein coupled receptor member F
- Olfr1030 (Or5m5): Olfactory receptor 1030
- Gpr142: Orphan G protein-coupled receptor TRHRL1
- Gpr128 (Adgrg7): Probable G-protein coupled receptor 128
- Gpr156: Probable G-protein coupled receptor 156
- Gpr179: G protein-coupled receptor 179
- Olfr1 (Or1e16): Olfactory receptor 1
- Tas2r106: ’taste receptor, type 2, member 106’
- Olfr507 (Or5p79): Olfactory receptor 507
- Gpr139: Probable G-protein coupled receptor 139
- V1rb4: ’vomeronasal 1 receptor, B4’
- Tas2r138: ’taste receptor, type 2, member 138’
- Tas2r102: ’taste receptor, type 2, member 102 ’
- Lgr4: Leucine-rich repeat-containing G-protein coupled receptor 4
- Gpr12: Probable G-protein coupled receptor 12
- Olfr13 (Or2a7): Olfactory receptor 13
- Gpr20: Probable G-protein coupled receptor 20
- Tas2r125: ’taste receptor, type 2, member 125’